superpathway of (Kdo)2-lipid A biosynthesis (MetaCyc pathway)

19 reactions in ModelSEED biochemistry, ordered through shared intermediates.

1. D-Arabinose5-phosphate <=> D-Ribulose5-phosphate
  D-arabinose-5-phosphate aldose-ketose-isomerase, rxn01117; EC 5.3.1.13; dG'0 0.6 +/- 0.2 kcal/mol (openTECR)
2. H2O + Phosphoenolpyruvate + D-Arabinose5-phosphate => Phosphate + 3-Deoxy-D-manno-octulosonate8-phosphate
  phosphoenolpyruvate:D-arabinose-5-phosphate C-(1-carboxyvinyl)transferase (phosphate-hydrolysing, 2-carboxy-2-oxoethyl-forming), rxn02331; EC 2.5.1.55, 4.1.2.16; dG'0 -16.8 +/- 0.7 kcal/mol (eQuilibrator)
3. H2O + 3-Deoxy-D-manno-octulosonate8-phosphate <=> Phosphate + KDO
  3-Deoxy-D-manno-octulosonate-8-phosphate 8-phosphohydrolase, rxn02404; EC 3.1.3.45; dG'0 -1.8 +/- 0.5 kcal/mol (eQuilibrator)
4. CTP + KDO => PPi + CMP-KDO
  CTP:3-deoxy-D-manno-octulosonate cytidylyltransferase, rxn02405; EC 2.7.7.38
5. CMP-KDO + Lipid IV(A) => CMP + H+ + KDO-lipid IV(A)
  CMP-3-deoxy-D-manno-oct-2-ulosonate:lipid IVA 3-deoxy-D-manno-oct-2-ulosonate transferase, rxn03182; EC 2.4.99.12
6. CMP-KDO + KDO-lipid IV(A) => CMP + H+ + kdo2-lipid iva
  CMP-3-deoxy-D-manno-oct-2-ulosonate:(KDO)-lipid IVA 3-deoxy-D-manno-oct-2-ulosonate transferase, rxn03439; EC 2.4.99.13
7. kdo2-lipid iva + Palmitoleoyl-ACPs <=> ACP + KDO2-(palmitoleoyl)-lipid IVA
  palmitoleoyl [acyl-carrier-protein]-dependent acyltransferase, rxn20500; EC 2.3.1.-, 2.3.1.242
8. KDO2-(palmitoleoyl)-lipid IVA + Myristoyl-ACPs <=> ACP + cold adapted KDO(2)-lipid (A)
  MYRPALMTRAN-RXN.c, rxn20225; EC 2.3.1.-
9. H2O + UDP-2,3-bis(3-hydroxytetradecanoyl)glucosamine => 2 H+ + UMP + Lipid X
  UDP-2,3-bis[(3R)-3-hydroxymyristoyl]-alpha-D-glucosamine 2,3-bis[(3R)-3-hydroxymyristoyl]-beta-D-glucosaminyl 1-phosphate phosphohydrolase, rxn03130; EC 3.6.1.54
10. UDP-2,3-bis(3-hydroxytetradecanoyl)glucosamine + Lipid X <=> UDP + H+ + Lipid A disaccharide
  UDP-2,3-bis(3-hydroxytetradecanoyl)glucosamine:2,3-bis-(3-hydroxytetradecanoyl)-alpha-D-glucosaminyl-1-phosphate 2,3-bis(3-hydroxytetradecanoyl)-glucosaminyltransferase, rxn03159; EC 2.4.1.182; dG'0 -3.6 +/- 0.5 kcal/mol (eQuilibrator)
11. ATP + Lipid A disaccharide <=> ADP + H+ + Lipid IV(A)
  ATP:2,3,2',3'-tetrakis(3-hydroxytetradecanoyl)-D-glucosaminyl-beta-D-1,6-glucosaminyl-alpha-phosphate 4-O'-phosphotransferase, rxn03181; EC 2.7.1.130; dG'0 -2.6 +/- 0.4 kcal/mol (eQuilibrator)
12. UDP-2,3-bis(3-hydroxytetradecanoyl)glucosamine + ACP <=> UDP-3-O-(beta-hydroxymyristoyl)-D-glucosamine + HMA
  (3R)-3-hydroxymyristoyl-[acyl-carrier protein]:UDP-3-O-[(3R)-3-hydroxymyristoyl]-alpha-D-glucosamine N-acetyltransferase, rxn06723; EC 2.3.1.191
13. UDP-N-acetylglucosamine + H+ + HMA <=> UDP-3-O-(beta-hydroxymyristoyl)-N-acetylglucosamine + ACP
  (R)-3-Hydroxytetradecanoly-[acyl-carrier-protein]:UDP-N-acetyl-glucosamine 3-O-(3-hydroxytetradecanoyl)transferase, rxn06729; EC 2.3.1.129
14. H2O + UDP-3-O-(beta-hydroxymyristoyl)-N-acetylglucosamine <=> Acetate + UDP-3-O-(beta-hydroxymyristoyl)-D-glucosamine
  UDP-3-O-[(3R)-3-hydroxymyristoyl]-N-acetylglucosamine amidohydrolase, rxn03146; EC 3.5.1.108; dG'0 -2.1 +/- 0.6 kcal/mol (eQuilibrator)
15. Lauroyl-KDO2-lipid IV(A) + ACP <=> kdo2-lipid iva + Dodecanoyl-ACP
  R05146, rxn06865; EC 2.3.1.-, 2.3.1.241
16. Lauroyl-KDO2-lipid IV(A) + Myristoyl-ACPs <=> kdo2-lipid a + ACP
  MYRISTOYLACYLTRAN-RXN.c, rxn20223; EC 2.3.1.-, 2.3.1.243
17. D-Arabinose5-phosphate <=> D-arabinofuranose 5-phosphate
  unnamed reaction, rxn43142; dG'0 0.1 +/- 0.6 kcal/mol (eQuilibrator)
18. H2O + Phosphoenolpyruvate + D-arabinofuranose 5-phosphate => Phosphate + 3-Deoxy-D-manno-octulosonate8-phosphate
  unnamed reaction, rxn43138; EC 2.5.1.55; dG'0 -16.9 +/- 0.4 kcal/mol (eQuilibrator)
19. PPi => CTP + KDO
  unnamed reaction, rxn47793; EC 2.7.7.38

Classes: Lipopolysaccharide Biosynthesis; Cell Structure Biosynthesis; Fatty Acid and Lipid Biosynthesis

Contains: (Kdo)2-lipid A biosynthesis I; CMP-3-deoxy-D-manno-octulosonate biosynthesis; Kdo transfer to lipid IVA I; lipid IVA biosynthesis